A KEGG ortholog group

[Functional classification]
KEGG Orthology (KO) > Brite Hierarchies > Protein families: signaling and cellular processes > Domain-containing proteins not elsewhere classified
Domain-containing proteins not elsewhere classified > C1q domain-containing proteins > CBLN / gliacolin group proteins

Name of this ortholog: complement C1q and tumor necrosis factor-related protein 4
KEGG ortholog K24237
Symbol: C1QTNF4

[Genes in model organisms]
Homo sapiens (human): C1QTNF4
Mus musculus (house mouse): C1qtnf4
Rattus norvegicus (rat): C1qtnf4
Danio rerio (zebrafish): c1qtnf4, c1qtnf13

[References]
Li Q et al. Identification of C1qTNF-related protein 4 as a potential cytokine that stimulates the STAT3 and NF-kappaB pathways and promotes cell survival in human cancer cells. Cancer Lett 308:203-14 (2011) doi:10.1016/j.canlet.2011.05.005
